Organism: Homo sapiens
Category: Metabolite Pathway / Drug Action

Reactions and transport
1. Transport: Calcium [Endoplasmic Reticulum] => Calcium [Cytoplasm]; transporter: Inositol 1,4,5-trisphosphate receptor type 1 (ITPR1)
2. Histamine H1 receptor (Homo sapiens)_Gαq (Homo sapiens)_Guanosine diphosphate_Gβγ (Homo sapiens) (HRH1, GNAQ, GNB1, GNG2) => Histamine_Histamine H1 receptor (Homo sapiens) (HRH1) + Guanosine triphosphate_Gαq (Homo sapiens) (GNAQ) + Gβγ (GNB1, GNG2); in Cell Membrane
3. Water + phosphatidylinositol 4,5-bisphosphate => 1,2-diacyl-sn-glycerol + Inositol 1,4,5-trisphosphate; catalyst: 1-phosphatidylinositol 4,5-bisphosphate phosphodiesterase beta-1 (PLCB1); in Cell Membrane

Regulation
[Guanosine triphosphate:Gαq] activates (+) Phospholipase C, beta 1
Histamine activates (+) [Histamine H1 receptor:Gαq:Guanosine diphosphate:Gβγ]
1,2-Diacyl-sn-glycerol activates (+) protein kinase C beta
Inositol 1,4,5-trisphosphate activates (+) Inositol 1,4,5-trisphosphate receptor type 1 (ITPR1)
protein kinase C beta activates (+) Nuclear factor NF-kappa-B p105 subunit (NFKB1)
Calcium activates (+) protein kinase C beta
Promethazine inhibits (-) [Histamine:Histamine H1 receptor]

Linked pathways
Mast Cells Release Histamine via Histamine

Proteins
Gβ (GNB1, P62873); Protein kinase C beta type (PRKCB, P05771); Inositol 1,4,5-trisphosphate receptor type 1 (ITPR1, Q14643); Guanine nucleotide-binding protein G(q) subunit alpha (GNAQ, P50148); 1-phosphatidylinositol 4,5-bisphosphate phosphodiesterase beta-1 (PLCB1, Q9NQ66); Gγ (GNG2, P59768); Nuclear factor NF-kappa-B p105 subunit (NFKB1, P19838); Histamine H1 receptor (HRH1, P35367)

Metabolites
1,2-diacyl-sn-glycerol; Calcium; Guanosine diphosphate; Guanosine triphosphate; Histamine; Inositol 1,4,5-trisphosphate; Promethazine; Water; phosphatidylinositol 4,5-bisphosphate

Description
Promethazine is a first-generation phenothiazine H1-antihistamine. H1-antihistamines interfere with the agonist action of histamine at the H1 receptor and are administered to attenuate inflammatory process in order to treat conditions such as allergic rhinitis, allergic conjunctivitis, and urticaria. Reducing the activity of the NF-κB immune response transcription factor through the phospholipase C and the phosphatidylinositol (PIP2) signalling pathways also decreases antigen presentation and the expression of pro-inflammatory cytokines, cell adhesion molecules, and chemotactic factors. Furthermore, lowering calcium ion concentration leads to increased mast cell stability which reduces further histamine release. First-generation antihistamines readily cross the blood-brain barrier and cause sedation and other adverse central nervous system (CNS) effects (e.g. nervousness and insomnia). Second-generation antihistamines are more selective for H1-receptors of the peripheral nervous system (PNS) and do not cross the blood-brain barrier. Consequently, these newer drugs elicit fewer adverse drug reactions.

References
PMID 22035879, PMID 7913608, PMID 2174351, PMID 11118617, PMID 10760467, PMID 9628581, PMID 27108799, PMID 3095147, PMID 16710414, PMID 10833460, PMID 17974005

Pathway: Promethazine H1-Antihistamine Action (SMP0059211, PW060150)